Organism: not recorded

Reactions catalysed
Phosphoglycolic acid + Water => Glycolic acid + Phosphate

Enzyme or complex: 4-nitrophenylphosphatase (Solyc11g008620.1, UniProt K4D5C2)